Relations of Homo sapiens SNORD97 in Comparative Toxicogenomics Database, through Pathway Commons

SNORD97 is affected by bisphenol A [PMID 30903817]; cisplatin [PMID 27392435]; doxorubicin [PMID 29803840]; versicolorin A [PMID 32106047].